Mapping Proteome-Wide Interactions of Reactive Chemicals Using Chemoproteomic Platforms
Mapping Proteome-Wide Interactions of Reactive Chemicals Using Chemoproteomic Platforms. Jessica L. Counihan, et al. Curr Opin Chem Biol. ;30:68-76. PMC4731263, F3

(A) ABPP has been successfully used to develop selective small-molecule inhibitors against enzymes involved the synthesis and degradation of the endocannabinoid 2-arachidonoylglycerol (2-AG). Selective DAGL inhibitors KT109 and KT172 and selective MAGL inhibitors JZL184, KML29, and MJN110 have been used to not only identify that DAGL and MAGL regulate endocannabioid metabolism and signaling, but also to show that this pathway controls arachidonic metabolism that fuels pro-inflammatory prostaglandin synthesis. (B) ABPP was used to develop the selective DDHD2 inhibitor KLH45, which was used to show that the previously uncharacterized enzyme DDHD2 was the primary triacylglycerol (TAG) hydrolase in the brain, and that inhibiting this enzyme led to accumulation in brain triacylglycerol levels and accumulation of lipid droplets. (C) ABPP was used to develop the selective ABHD16A inhibitor KC01 to determine that ABHD16A was the primary phosphatidylserine (PS) hydrolase that generates the pro-inflammatory signaling lipid lyso-PS, which is in-turn hydrolyzed by ABHD12. Previous studies had shown that ABHD12 inactivation caused a neurodegenerative disease known as PHARC. ABHD16A inhibition protected mice from the neurotoxicological markers associated with PHARC. (D) Lipid aldehydes such as HNE were competed against the cysteine-reactive iodoacetamide-alkyne (IAyne) probe and coupled to the isoTOP-ABPP platform to map the direct protein targets of HNE. HNE showed selective interactions with certain sites such as the active-site proximal cysteine of ZAK, leading to ZAK inhibition and JAK inactivation. (E) Reactive environmental chemicals, such as the fungicide chlorothalonil (CTN) were competed against IAyne to map direct protein targets of these chemicals, leading to the discovery that CTN binds to and inhibits multiple enzymes involved in fatty acid oxidation.

Text mining of the figure suggests these Homo sapiens genes: ABHD16A, DDHD2, ACAA2
Text mining of the figure suggests these Mus musculus genes: Abhd16a, Ps, Abhd12, oh, Ddhd2, Tag, Acaa1b, Acaa2
